Network: NECTIN1 interanctions
KEGG network element N01949, Homo sapiens
Type: Reference

[Definition]
(NECTIN1/3/4,CD96) == NECTIN1 -> AFDN

[Steps]
1) (NECTIN1/3/4,CD96) (((NECTIN1, NECTIN3, NECTIN4), CD96)) forms a complex with NECTIN1.
2) NECTIN1 activates AFDN.

[Genes]
- NECTIN1; nectin cell adhesion molecule 1 (GeneID 5818)
- NECTIN3; nectin cell adhesion molecule 3 (GeneID 25945)
- NECTIN4; nectin cell adhesion molecule 4 (GeneID 81607)
- CD96; CD96 molecule (GeneID 10225)
- AFDN; afadin, adherens junction formation factor (GeneID 4301)

[Network maps]
- IgSF CAM signaling (nt06546)

[Pathways]
- IGSF CAM signaling (hsa04517)

[References]
- Hermans D et al. Nectins and Nectin-like molecules drive vascular development and barrier function. Angiogenesis 26:349-362 (2023) doi:10.1007/s10456-023-09871-y
- Hermans D et al. Nectin Family Ligands Trigger Immune Effector Functions in Health and Autoimmunity. Biology (Basel) 12:biology12030452 (2023) doi:10.3390/biology12030452
